The network composed of reactions exhibiting variable flux in response to changing ATP demand (see also  and )
A Genome-Scale Metabolic Model of Arabidopsis and Some of Its Properties. Mark G. Poolman, et al. Plant Physiol. 2009 Nov;151(3):1570-1581. PMC2773075, F2

The network composed of reactions exhibiting variable flux in response to changing ATP demand (see also and ). Colors correspond to the description in ; reactions shown with broken lines indicate those that at some level of ATP demand carry no flux (see ). The reactions shown in black are also included, although their fluxes do not respond to changing ATP demand (in these solutions); they form a single connected block whose start and end points are in the block of variable reactions. The purpose of this diagram is to illustrate relationships between the reactions of primary metabolism, and to this end a number of simplifications have been made: metabolite names are the common abbreviations, not Biocyc identifiers; the transhydrogenase reaction at the top of the figure is composed of the NAD and NADP variants of icosanoyl-CoA synthase (EC 2.3.1.119) operating in opposed directions (see “Discussion”); the oxidative limb of the oxidative pentose phosphate pathway is shown as a single lumped reaction; and CO2, oxygen, currency metabolites, the electron transport chain, and oxidative phosphorylation are omitted. Additional fixed outputs from the system are not shown (see “Discussion”).
